MNXR149633: reaction in the MetaNetX namespace

Reaction: 5-Hydroxyconiferaldehyde + an oxidized flavin + H2O = a reduced flavin + O2 + (E)-coniferaldehyde
Not balanced or not checked.
EC numbers: 1.14.14

The same reaction in each source database:
- MetaCyc RXN-1142: coniferaldehyde + a reduced [NADPH-hemoprotein reductase] + dioxygen => 5-hydroxy-coniferaldehyde + an oxidized [NADPH-hemoprotein reductase] + H2O
